Ortholog: 4-hydroxy-tetrahydrodipicolinate synthase
KEGG ortholog K01714
Symbol: dapA
EC: 4.3.3.7

Reactions catalysed:
* L-Aspartate 4-semialdehyde + Pyruvate <=> (2S,4S)-4-Hydroxy-2,3,4,5-tetrahydrodipicolinate + H2O (R10147)

Pathways:
* Monobactam biosynthesis (map00261)
* Lysine biosynthesis (map00300)
* Metabolic pathways (map01100)
* Biosynthesis of secondary metabolites (map01110)
* Microbial metabolism in diverse environments (map01120)
* Biosynthesis of amino acids (map01230)

Modules:
* Lysine biosynthesis, succinyl-DAP pathway, aspartate => lysine (M00016)
* Lysine biosynthesis, acetyl-DAP pathway, aspartate => lysine (M00525)
* Lysine biosynthesis, DAP dehydrogenase pathway, aspartate => lysine (M00526)
* Lysine biosynthesis, DAP aminotransferase pathway, aspartate => lysine (M00527)

Functional classification:
* Enzymes > 4. Lyases > 4.3  Carbon-nitrogen lyases > 4.3.3  Amine-lyases > 4.3.3.7  4-hydroxy-tetrahydrodipicolinate synthase

Genes in model organisms:
* Arabidopsis thaliana (thale cress): DHDPS2, DHDPS1
* Escherichia coli K-12 MG1655: dapA
* Bacillus subtilis subsp. subtilis 168: dapA
* Oryza sativa japonica (Japanese rice): 4335317, 4336734
* Mycobacterium tuberculosis H37Rv: dapA
* Pseudomonas aeruginosa PAO1: PA0223, dapA, PA4188
* Synechocystis sp. PCC 6803: dapA

Cross-references:
* COG: COG0329
* GO: 0008840

References:
* Richaud F et al. Chromosomal location and nucleotide sequence of the Escherichia coli dapA gene. J Bacteriol 166:297-300 (1986) PMID:3514578
